MNXR109065: S-adenosyl-L-methionine:10-hydroxydihydrosanguinarine 10-O-methyltransferase

Reaction: S-adenosyl-L-homocysteine (MNXM1102167) + dihydrochelirubine (MNXM1555) + H(+) (MNXM1) = S-adenosyl-L-methionine (MNXM1363767) + 10-hydroxydihydrosanguinarine (MNXM2311)
Mass and charge balanced.
EC numbers: 2.1.1.119 (10-hydroxydihydrosanguinarine 10-O-methyltransferase)

The same reaction in each source database:
- KEGG R04707 (S-adenosyl-L-methionine:10-hydroxydihydrosanguinarine 10-O-methyltransferase): S-Adenosyl-L-methionine + 10-Hydroxydihydrosanguinarine <=> S-Adenosyl-L-homocysteine + Dihydrochelirubine + H+
- MetaCyc 2.1.1.119-RXN: S-adenosyl-L-methionine + 10-hydroxydihydrosanguinarine => H+ + S-adenosyl-L-homocysteine + dihydrochelirubine
- Rhea 18541: 10-hydroxydihydrosanguinarine + S-adenosyl-L-methionine = dihydrochelirubine + S-adenosyl-L-homocysteine + H(+)
- ModelSEED rxn03221 (S-Adenosyl-L-methionine:10-hydroxydihydrosanguinarine 10-O-methyltransferase; 10-O-methyltransferase; 10-hydroxydihydrosanguinarine 10-O-methyltransferase; R04707; S-Adenosyl-L-methionine:10-hydroxydihydrosanguinarine; S-adenosyl-L-methionine:10-hydroxydihydrosanguinarine 10-O-methyltransferase): S-Adenosyl-L-methionine + 10-Hydroxydihydrosanguinarine = S-Adenosyl-homocysteine + H+ + Dihydrochelirubine
